Possible Homo sapiens genes, matched automatically to the figure's text: HSPG2, PLCE1, PLCZ1, PLCB1, PLCB2, PLCB3, PLCB4, PLCD1, PLCD3, PLCD4, PLCG1, PLCG2, NOS1, NOS2, NOS3, CCK, RIPK2, ABCB6, GNAT3, ALDH7A1, PDE2A, PDE9A, PDE10A, PDE11A, PDE1A, PDE1B, PDE1C, PDE3A, PDE3B, PDE4A, PDE4B, PDE4C, PDE4D, PDE6A, PDE6B, PDE6C, PDE7A, PDE7B, PDE8A, PDE8B, CAMP

Caption: In the syncytiotrophoblast of the female reproductive system, quorum sensing molecules (QSM) released by microorganisms may activate signaling pathways similar to those in the upper respiratory tract via TAS2R. This mechanism involves calcium signaling, which activates nitric oxide synthase (NOS) and promotes the production of large amounts of NO, which has antimicrobial effects. Additionally, TAS2R may trigger the release of CCK from cells expressing TAS2R, which in turn upregulates ATP-binding cassette (ABC) transporters, promoting the expulsion of harmful compounds from the cells. In the vagina, invading pathogens may activate TAS2R in basal epithelial cells. Through the downstream signaling pathway of the gustducin G protein, which dissociates into its α, GANT3, and βγ subunits, the cells respond by migrating, proliferating, and differentiating into superficial protective epithelial cells, thus enhancing the defensive barrier. Meanwhile, in the cervix, hormones activate TAS2R in epithelial cells, leading to an increase in cytoplasmic Ca²⁺, which stimulates the secretion of mucins, helping to protect the mucosal barrier. In the ovaries, activation of taste receptors can respectively reduce cAMP and increase cGMP levels
Paper: Innate immune functions of bitter taste receptors across physiological systems. Xinyao Huang, et al. J Transl Med. 2026;24(NA). PMC12983526, F5
Pathway figure: In the syncytiotrophoblast of the female reproductive system, quorum sensing molecules (QSM) released by microorganisms may activate signaling pathways similar to those in the upper respiratory tract via TAS2R
